ginsenoside Mx (cpd31515) in ModelSEED biochemistry

formula C41H70O12, charge 0, mass 754.997; SMILES CC(C)=CCCC(C)(O[C@@H]1O[C@H](CO[C@@H]2OC[C@@H](O)[C@H](O)[C@H]2O)[C@@H](O)[C@H](O)[C@H]1O)[C@H]1CC[C@]2(C)[C@@H]1[C@H](O)C[C@@H]1[C@@]3(C)CC[C@H](O)C(C)(C)[C@@H]3CC[C@]12C; InChIKey YNBYFOIDLBTOMW-IPTBNLQOSA-N

Synonyms: 20-[beta-D-xylopyranosyl-(1->6)-beta-D-glucopyranosyloxy]dammar-24-ene-3beta,12-diol

MetaCyc CPD-15456

Formed in:
- H2O + ginsenoside C-Mx1 => D-Glucose + ginsenoside Mx (rxn46408)
- 2 H2O + ginsenoside Rb3 => 2 D-Glucose + ginsenoside Mx (rxn46553)